rnpc3 (ZFIN:ZDB-GENE-060312-35)
GO-CAM causal activity model. Organism: Danio rerio.

Annotated activities:
- rnpc3 acts causally upstream of or within digestive tract development [PMID 24516132]
- rnpc3 acts causally upstream of or within liver development [PMID 24516132]
- rnpc3 acts causally upstream of or within mRNA splicing, via spliceosome [PMID 24516132]
- rnpc3 acts causally upstream of or within pancreas development [PMID 24516132]